Organism: Bradyrhizobium diazoefficiens (strain JCM 10833 / BCRC 13528 / IAM 13628 / NBRC 14792 / USDA 110)

Sub-pathway: sn-glycerol 3-phosphate from glycerol
Step 1 of 1: Glycerol kinase, gene glpK (blr1410), UniProt Q89UK6, EC 2.7.1.30
  glycerol + ATP = sn-glycerol 3-phosphate + ADP + H(+) [RHEA:21644]
  Regulation: Inhibited by fructose 1,6-bisphosphate (FBP).
  Function: Key enzyme in the regulation of glycerol uptake and metabolism. Catalyzes the phosphorylation of glycerol to yield sn-glycerol 3-phosphate.
  Evidence for the pathway: by sequence model

Pathway: glycerol degradation via glycerol kinase pathway (polyol metabolism) in Bradyrhizobium diazoefficiens (strain JCM 10833 / BCRC 13528 / IAM 13628 / NBRC 14792 / USDA 110).
